chromosome transmission fidelity protein 4
KEGG ortholog K11274
Symbol: WDHD1, CTF4

[Functional classification]
  KEGG Orthology (KO) > Brite Hierarchies > Protein families: genetic information processing > Chromosome and associated proteins
  Chromosome and associated proteins > Eukaryotic type > Sister chromatid cohesion proteins > Other sister chromatid cohesion factors

[Genes in model organisms]
  Homo sapiens (human): WDHD1
  Mus musculus (house mouse): Wdhd1
  Drosophila melanogaster (fruit fly): Ctf4
  Caenorhabditis elegans (nematode): ctf-4
  Saccharomyces cerevisiae (budding yeast): CTF4
  Arabidopsis thaliana (thale cress): AT3G42660
  Rattus norvegicus (rat): Wdhd1
  Danio rerio (zebrafish): wdhd1
  Schizosaccharomyces pombe (fission yeast): mcl1
  Oryza sativa japonica (Japanese rice): 4346476

[References]
  Im JS et al. Assembly of the Cdc45-Mcm2-7-GINS complex in human cells requires the Ctf4/And-1, RecQL4, and Mcm10 proteins. Proc Natl Acad Sci U S A 106:15628-32 (2009) doi:10.1073/pnas.0908039106
